An enzyme

Reaction:
[prokaryotic ubiquitin-like protein]-L-glutamine + H2O = [prokaryotic ubiquitin-like protein]-L-glutamate + NH3

Reactions in KEGG:
Pupylated protein + H2O <=> Prokaryotic ubiquitin-like protein + Protein lysine (R11208)
[Prokaryotic ubiquitin-like protein]-L-glutamine + H2O <=> Prokaryotic ubiquitin-like protein + Ammonia (R11209)

Substrates:
[prokaryotic ubiquitin-like protein]-L-glutamine; H2O

Products:
[prokaryotic ubiquitin-like protein]-L-glutamate; NH3

Name of this enzyme: Pup amidohydrolase
EC 3.5.1.119
Class: Hydrolases > Acting on carbon-nitrogen bonds, other than peptide bonds > In linear amides
Systematic name: [prokaryotic ubiquitin-like protein]-L-glutamine amidohydrolase
Also called: dop (gene name); Pup deamidase; depupylase/deamidase; DPUP; depupylase

Comment:
The enzyme has been characterized from the bacterium Mycobacterium tuberculosis. It catalyses the hydrolysis of the amido group of the C-terminal glutamine of prokaryotic ubiquitin-like protein (Pup), thus activating it for ligation to target proteins, a process catalysed by EC 6.3.1.19, prokaryotic ubiquitin-like protein ligase. The reaction requires ATP as cofactor but not its hydrolysis. The enzyme also catalyses the hydrolytic cleavage of the bond formed by the ligase, between an epsilon-amino group of a lysine residue of the target protein and the gamma-carboxylate of the C-terminal glutamate of the prokaryotic ubiquitin-like protein.

Orthologs:
Pup amidohydrolase (dop, K20814)

History:
EC 3.5.1.119 created 2015

References:
Striebel F et al. Bacterial ubiquitin-like modifier Pup is deamidated and conjugated to substrates by distinct but homologous enzymes. Nat Struct Mol Biol 16:647-51 (2009) PMID:19448618
Burns KE et al. "Depupylation" of prokaryotic ubiquitin-like protein from mycobacterial proteasome substrates. Mol Cell 39:821-7 (2010) PMID:20705495
Striebel F et al. Pupylation as a signal for proteasomal degradation in bacteria. Biochim Biophys Acta 1843:103-13 (2014) PMID:23557784
